Glycan: IV4GalNAcb-SPG ganglioside
KEGG glycan G00883
Also called: IV3NeuAc,IV4GalNAc-nLc4-Cer; GalNAc-3'-LM1; (Gal)2 (GalNAc)1 (Glc)1 (GlcNAc)1 (Neu5Ac)1 (Cer)1

Properties
- Mass: 1184.1 (Cer)
- Composition: (Gal)2 (GalNAc)1 (Glc)1 (GlcNAc)1 (Neu5Ac)1 (Cer)1

Pathways
- Glycosphingolipid biosynthesis - lacto and neolacto series (map00601)
- Metabolic pathways (map01100)

Networks
- Blood group carbohydrate antigen biosynthesis (nt06035)

Classification
- Blood groups and carbohydrate antigens [br08110.html] > Sid blood group
- Glycan epitopes [br08111.html]

Comment
- SPG:sialosylparagloboside (IV3NeuAc-nLc4-Cer)

Cross-references
- CCSD
- GlyTouCan: G13224CR
- JCGGDB: JCGG-STR009720
- GlycoEpitope: EP0311

References
- DeGasperi R et al. Isolation and characterization of gangliosides with hybrid neolacto-ganglio-type sugar chains. J Biol Chem 262:17149-55 (1987) PMID:3680292
- Hiraiwa N et al. Gangliosides and sialoglycoproteins carrying a rare blood group antigen  determinant, Cad, associated with human cancers as detected by specific  monoclonal antibodies. Cancer Res 50:5497-503 (1990) PMID:2167157
